A KEGG ortholog group

Diseases:
  Peeling skin syndrome (H00737)
  Progressive myoclonic epilepsy (H00810)
  Unverricht-Lundborg disease (H01995)

Functional classification:
  KEGG Orthology (KO) > Brite Hierarchies > Protein families: metabolism > Peptidases and inhibitors
  KEGG Orthology (KO) > Brite Hierarchies > Protein families: signaling and cellular processes > Exosome
  Peptidases and inhibitors > Peptidase inhibitors > Family I25: cystatin family
  Exosome > Exosomal proteins > Exosomal proteins of other body fluids (saliva and urine)

The ortholog described above: cystatin-A/B
KEGG ortholog K13907
Symbol: CSTA_B

Genes in model organisms:
  Homo sapiens (human): CSTA, CSTB
  Mus musculus (house mouse): Cstb, Stfa1, Stfa2, Stfa3, Csta1, Csta2
  Rattus norvegicus (rat): Cstb, Csta
  Danio rerio (zebrafish): cst14a.1, cst14a.2

Cross-references:
  GO: 0004869

References:
  Bobek LA and Levine MJ. Cystatins--inhibitors of cysteine proteinases. Crit Rev Oral Biol Med 3:307-32 (1992) PMID:1391414
  Kordis D and Turk V. Phylogenomic analysis of the cystatin superfamily in eukaryotes and prokaryotes. BMC Evol Biol 9:266 (2009) doi:10.1186/1471-2148-9-266
